WDR12: pathway-derived functional interactions
Reactome functional interaction network. Organism: Homo sapiens.

- WDR12 acts on [activation, same complex, shared input] PELP1, SENP3, TEX10, WDR18.
- WDR12 is functionally linked, without direction, to [same complex, shared input] BOP1, LAS1L, NOL9, PES1.
- WDR12 is functionally linked, without direction, to [same reaction] DDX21, EBNA1BP2, GNL3.